RHEA:20581: hydroxylamine reductase (NADH)

Enzyme classification: EC 1.7.1.10, hydroxylamine reductase (NADH)
Equation: NH4(+) + NAD(+) + H2O = hydroxylamine + NADH + 2 H(+)
Left side:
- NH4(+) [ammonium]: CHEBI:28938; formula H4N, charge 1; SMILES [NH4+]
- NAD(+) [NAD(1−)]: CHEBI:57540; formula C21H26N7O14P2, charge -1; SMILES NC(=O)c1ccc[n+]([C@@H]2O[C@H](COP(=O)([O-])OP(=O)([O-])OC[C@H]3O[C@@H](n4cnc5c(N)ncnc54)[C@H](O)[C@@H]3O)[C@@H](O)[C@H]2O)c1
- H2O [water]: CHEBI:15377; formula H2O, charge 0; SMILES O
Right side:
- hydroxylamine: CHEBI:15429; formula H3NO, charge 0; SMILES NO
- NADH [NADH(2−)]: CHEBI:57945; formula C21H27N7O14P2, charge -2; SMILES NC(=O)C1=CN([C@@H]2O[C@H](COP(=O)([O-])OP(=O)([O-])OC[C@H]3O[C@@H](n4cnc5c(N)ncnc54)[C@H](O)[C@@H]3O)[C@@H](O)[C@H]2O)C=CC1
- 2 x H(+) [hydron]: CHEBI:15378; formula H, charge 1; SMILES [H+]
Reaction SMILES (left to right): [H][N+]([H])([H])[H].NC(=O)C1=CC=C[N+]([C@@H]2O[C@H](COP(=O)([O-])OP(=O)([O-])OC[C@H]3O[C@@H](N4C=NC5=C4N=CN=C5N)[C@H](O)[C@@H]3O)[C@@H](O)[C@H]2O)=C1.[H]O[H]>>NO.NC(=O)C1=CN([C@@H]2O[C@H](COP(=O)([O-])OP(=O)([O-])OC[C@H]3O[C@@H](N4C=NC5=C4N=CN=C5N)[C@H](O)[C@@H]3O)[C@@H](O)[C@H]2O)C=CC1.[H+].[H+]
Status: approved, chemically balanced.
Gene Ontology function: GO:0050460 hydroxylamine reductase (NADH) activity
Cross-references: MetaCyc HYDROXYLAMINE-REDUCTASE-NADH-RXN; KEGG R00143
Comment: Published in: Wang, R. and Nicholas, D.J.D. Some properties of nitrite and hydroxylamine reductases from Derxia gummosa. Phytochemistry 25 (1986) 2463–2469.

Literature: PMID:4298499, PMID:4311180
